7-diethylamino-4-methyl coumarin
Danio rerio, Comparative Toxicogenomics Database, MeSH C411868

7-diethylamino-4-methyl coumarin results in increased expression of mRNA:
- baxa, bcl2a, ccng1, mt-co1, cygb1, hsp70l, jun, sod1, sod2, tp53 (PMID 21538407)
